Fatty acid biosynthesis in Sinorhizobium fredii (strain NBRC 101917 / NGR234)

Class: Lipid metabolism

Member: Acyl carrier protein, gene acpP (NGR_c08920), UniProt C3M9B6
  Location: Cytoplasm
  Function: Carrier of the growing fatty acid chain in fatty acid biosynthesis.
  Evidence for the pathway: by sequence model
Member: 3-hydroxydecanoyl-[acyl-carrier-protein] dehydratase, gene fabA (NGR_c35770), UniProt C3MC75, EC 4.2.1.59, 5.3.3.14
  a (3R)-hydroxyacyl-[ACP] = a (2E)-enoyl-[ACP] + H2O [RHEA:13097]
  (3R)-hydroxydecanoyl-[ACP] = (2E)-decenoyl-[ACP] + H2O [RHEA:41860]
  (2E)-decenoyl-[ACP] = (3Z)-decenoyl-[ACP] [RHEA:23568]
  Location: Cytoplasm
  Function: Necessary for the introduction of cis unsaturation into fatty acids. Catalyzes the dehydration of (3R)-3-hydroxydecanoyl-ACP to E-(2)-decenoyl-ACP and then its isomerization to Z-(3)-decenoyl-ACP. Can catalyze the dehydratase reaction for beta-hydroxyacyl-ACPs with saturated chain lengths up to 16:0, being most active on intermediate chain length.
  Evidence for the pathway: by sequence model
